Signaling cascade in RANKL-RANK induced osteoclastogenesis: A model of IRF8-mediated regulation of osteoclast differentiation
Inactivating Mutation in IRF8 Promotes Osteoclast Transcriptional Programs and Increases Susceptibility to Tooth Root Resorption. Vivek Thumbigere-Math, et al. J Bone Miner Res. 2019 Jun;34(6):1155-1168. PMC6663587, F7

RANKL binds to its receptor RANK, which results in the recruitment of TRAF6 and activation of NF-κB and MAPK pathways. NF-κB pathway induces c-Fos expression via IKKs. MAPK pathway results in the activation of the Jun proteins. Together, the c-Fos and Jun proteins associate to form the AP-1 complex. AP-1 along with NF-κB, NFATc2, and NFATc1 itself drives the expression of NFATc1, the master regulator of osteoclastogenesis. Activated NFATc1 binds to NFAT-binding sites on its own promoter, stimulating its own expression and leading to autoamplification loop. NFATc1 cooperates with other transcription factors, such as AP-1, PU.1, CREB, and MITF to promote the expression of various osteoclastogenic genes. On the other hand, NFATc1 expression is negatively regulated by transcription factors, such as IRF8, MafB, Bcl6, and LRF, some of which are inhibited by Dnmt3a, RBP-J, and Blimp1. IRF8 in turn may control these inhibitors.

Automatic matches of the figure's words to Homo sapiens gene names (unchecked): TRAF6, TAB2, JUNB, NFATC1, DNMT3A, NFATC2, IRF8, MAFB, BCL6, MITF, ACP5, CTSK, CALCR, DCSTAMP, OSCAR
